# alcuronium
Type: natural product

Targets:
- M1 receptor [CHRM1] (allosteric modulator, negative; pKd 5.0; human; PMID 9224827)
- M2 receptor [CHRM2] (allosteric modulator, negative; pKd 6.1-6.9; human; PMID 9224827, 12815174, 17591774)
- M3 receptor [CHRM3] (allosteric modulator, negative; pKd 5.8; human; PMID 9224827)
- M4 receptor [CHRM4] (allosteric modulator, negative; pKd 5.6; human; PMID 9224827)